Reaction: L-Phenylalanine + O2 + Tetrahydrodictyopterin <-> L-Tyrosine + 4a-Hydroxytetrahydrodictyopterin (SABIO-RK)
MetaNetX Reaction: MNXR132613

Dictyostelium discoideum: phenylalanine 4-monooxygenase (EC 1.14.16.1), pah (Q54XS1). Source: The phylogeny of the aromatic amino acid hydroxylases revisited by characterizing phenylalanine hydroxylase from Dictyostelium discoideum (PMID 18835579).
  - Tetrahydrodictyopterin + O2 + L-Phenylalanine => 4a-Hydroxytetrahydrodictyopterin + L-Tyrosine; rate law Michaelis-Menten; recombinant; pH 7, 25 °C; concentration(Tetrahydrodictyopterin) 7.5e-05 M, Km(L-Phenylalanine) 9e-05 ± 8e-06 M, Vmax 1.4e-05 ± 3.333e-07 mol s^-1 g^-1, concentration(L-Phenylalanine) 0 to 0.005 M
  - Tetrahydrodictyopterin + O2 + L-Phenylalanine => L-Tyrosine + 4a-Hydroxytetrahydrodictyopterin; rate law Michaelis-Menten; recombinant; pH 7, 25 °C; concentration(L-Phenylalanine) 0.001 M, concentration(Tetrahydrodictyopterin) 0 to 0.0002 M, Vmax 3.15e-05 ± 6.667e-07 mol s^-1 g^-1, Km(Tetrahydrodictyopterin) 3.9e-05 ± 6e-06 M